Target: PSIP1
Organism: Homo sapiens
Identifier: O75475
Protein name: PC4 and SFRS1-interacting protein

Regulation collected from pathway and interaction resources:
CASP3 (Caspase-3) inhibits PSIP1 [HPRD, SIGNOR, SPIKE; PMID 12181742, 18708362]
ATM (Serine-protein kinase ATM) acts on PSIP1 [SPIKE; PMID 17525332]
CASP3 complex inhibits PSIP1 [SIGNOR; PMID 18708362]
CDC7 (Cell division cycle 7-related protein kinase) activates PSIP1 [HPRD, PhosphoSite, SIGNOR, iPTMnet; PMID 7231784]
TNF (Tumor necrosis factor) activates PSIP1 [SPIKE; PMID 16403949]
SP1 (Transcription factor Sp1) induces transcription of PSIP1 [ExTRI, TRRUST, DoRothEA confidence D; PMID 22019592, 22615874, 23386123]
FOXP3 (Forkhead box protein P3) regulates transcription of PSIP1 [HTRIdb; PMID 20554955]
HDAC1 (Histone deacetylase 1) represses transcription of PSIP1 [TRRUST; PMID 23386123]
hsa-miR-155-5p targets the mRNA of PSIP1 [miRTarBase; PMID 23028330, 26497687]
Phosphorylation at Ser206 by CDC7 [HPRD, PhosphoSite, SIGNOR; PMID 7231784]
Binding partners, no direction known: HMGA1 [HINT, Lit-BM-17; PMID 18850631, 35271311]; KMT2A [ELM, HINT, SPIKE; PMID 22327296, 25082813, 25305204, 29997176, 18598942]; POGZ [ELM, HINT; PMID 26245978, 29997176]; RBBP8 [DIP, IntAct; PMID 22773103]; SRSF1 [HPRD, Lit-BM-17; PMID 9885563]

Intercellular roles and location: intracellular